Pathway: pyridoxal 5'-phosphate salvage
Organism: Leptothrix cholodnii (strain ATCC 51168 / LMG 8142 / SP-6) (Leptothrix discophora (strain SP-6))

Class: Cofactor metabolism

Sub-pathway: pyridoxal 5'-phosphate from pyridoxamine 5'-phosphate
Step 1 of 1: Pyridoxine/pyridoxamine 5'-phosphate oxidase, gene pdxH (Lcho_2922), UniProt B1XYE2, EC 1.4.3.5
  pyridoxamine 5'-phosphate + O2 + H2O = pyridoxal 5'-phosphate + H2O2 + NH4(+) [RHEA:15817]
  pyridoxine 5'-phosphate + O2 = pyridoxal 5'-phosphate + H2O2 [RHEA:15149]
  Cofactors: FMN
  Evidence for the pathway: by sequence model

Sub-pathway: pyridoxal 5'-phosphate from pyridoxine 5'-phosphate
Step 1 of 1: Pyridoxine/pyridoxamine 5'-phosphate oxidase, gene pdxH (Lcho_2922), UniProt B1XYE2, EC 1.4.3.5
  pyridoxamine 5'-phosphate + O2 + H2O = pyridoxal 5'-phosphate + H2O2 + NH4(+) [RHEA:15817]
  pyridoxine 5'-phosphate + O2 = pyridoxal 5'-phosphate + H2O2 [RHEA:15149]
  Cofactors: FMN
  Evidence for the pathway: by sequence model
